MNXR143813: RXN-11658.c

Reaction: UDP + salicylate 2-O-beta-D-glucoside + H(+) = UDP-alpha-D-glucose + salicylate
Mass and charge balanced.
Compounds:
- UDP (MNXM1102128; chebi:58223), C9H11N2O12P2, charge -3, SMILES O=C1C=CN([C@@H]2O[C@H](COP(=O)([O-])OP(=O)([O-])[O-])[C@@H](O)[C@H]2O)C(=O)N1
- salicylate 2-O-beta-D-glucoside (MNXM12921; chebi:145670), C13H15O8, charge -1, SMILES O=C([O-])C1=C(O[C@@H]2O[C@H](CO)[C@@H](O)[C@H](O)[C@H]2O)C=CC=C1
- H(+) (MNXM1; mnx:PROTON), H, charge 1, SMILES [H+]
- UDP-alpha-D-glucose (MNXM1364019; chebi:58885), C15H22N2O17P2, charge -2, SMILES O=C1C=CN([C@@H]2O[C@H](COP(=O)([O-])OP(=O)([O-])O[C@H]3O[C@H](CO)[C@@H](O)[C@H](O)[C@H]3O)[C@@H](O)[C@H]2O)C(=O)N1
- salicylate (MNXM730078; chebi:30762), C7H5O3, charge -1, SMILES O=C([O-])C1=C(O)C=CC=C1
EC numbers: 2.4.1; 2.4.1.-

The same reaction in each source database:
- MetaCyc RXN-11658: UDP-alpha-D-glucose + salicylate => salicylate 2-O-beta-D-glucoside + UDP + H+
- Rhea 62312: salicylate + UDP-alpha-D-glucose = salicylate 2-O-beta-D-glucoside + UDP + H(+)
- ModelSEED rxn22026 (RXN-11658.c): SALC + UDP-GLUCOSE = UDP + 2-O-beta-glucopyranosylsalicylic acid
- ModelSEED rxn37086 (RXN-11658.c.metaexp.CPD-12575): UDP-glucose + SALC = UDP + 2-O-beta-glucopyranosylsalicylic acid
